Organism: Saccharomyces cerevisiae S288C
Source: CYC2008 curated catalogue

Subunits:
- SPC97
- SPC98
- TUB4

Method: Affinity Capture-Western
References: PMID 9384578

Complex: gamma-tubulin complex